Pathway: flavonoid biosynthesis
Organism: Antirrhinum majus (Garden snapdragon)

Class: Secondary metabolite biosynthesis

Member: Chalcone synthase, gene CHS, UniProt P06515, EC 2.3.1.74
  (E)-4-coumaroyl-CoA + 3 malonyl-CoA + 3 H(+) = 2',4,4',6'-tetrahydroxychalcone + 3 CO2 + 4 CoA [RHEA:11128]
